MIBiG BGC0000953: amicetin

Organism: Streptomyces vinaceusdrappus (NCBI taxon 67376)
Biosynthetic class: saccharide, aminoglycoside
Locus: HM748814.1. Evidence linking the locus to the compound: Knock-out studies; Enzymatic assays; Heterologous expression
Annotation: completeness complete, quality questionable.

Compounds
- amicetin: C29H42N6O9, 618.3013 Da; SMILES C[C@H]1O[C@H](CC[C@@H]1O[C@H]1O[C@H](C)[C@H]([C@H](O)[C@H]1O)N(C)C)N1C=CC(NC(=O)C2=CC=C(NC(=O)[C@@](C)(N)CO)C=C2)=NC1=O; bioactivity: antibacterial, cytotoxic; database ids npatlas:NPA02444, pubchem:221187

Genes, in cluster order
- AEF16063.1: putative transcription antitermination regulator
- AEF16062.1: Mg or Mn-dependent protein phosphatase. predicted role: other
- amiA (AEF16040.1): PabC. domain order Aminotran_4
- amiB (AEF16041.1): NDP-sugar aminotransferase. predicted role: biosynthetic, additional; domains DegT_DnrJ_EryC1
- amic (AEF16042.1): NDP-hexose 2,3-dehydratase
- amiD (AEF16043.1): NDP-hexose 3-ketoreductase. predicted role: biosynthetic, additional
- amiE (AEF16044.1): glucose-1-phosphate thymidylyltransferase. role: precursor biosynthesis (shown by activity assay); domains NTP_transf_3
- amiF (AEF16045.1): GCN5-like N-acetyltransferase
- amiG (AEF16046.1): glycosyltransferase. role: tailoring (shown by knock-out; activity assay); domains Glycos_transf_1
- amiH (AEF16047.1): NDP-aminohexose N-dimethyltransferase. role: tailoring (shown by knock-out)
- amiI (AEF16048.1): deoxy cytidine deoxyribosyltransferase
- amiJ (AEF16049.1): cytosylglucuronic acid synthase/glycosyltransferase
- amiK (AEF16050.1): NDP-hexose 4-ketoreductase. predicted role: biosynthetic, additional; domains RmlD_sub_bind
- amiL (AEF16051.1): benzoate-CoA synthase. role: precursor biosynthesis (shown by knock-out); domain order AMP-binding
- amiM (AEF16052.1): PABA synthase. predicted role: biosynthetic, additional
- amiN (AEF16053.1): CDP-4-keto-6-deoxyglucose-3-dehydratase. predicted role: biosynthetic, additional; domains DegT_DnrJ_EryC1
- amiO (AEF16054.1): ABC transporter. predicted role: transport
- amiP (AEF16055.1): TetR family transcriptional regulator. predicted role: regulatory
- amiQ (AEF16056.1): major facilitator superfamily transporter. predicted role: transport
- amiR (AEF16057.1): malonyl CoA-acyl carrier protein transacylase. role: tailoring (shown by knock-out); domain order PKS_AT
- amiS (AEF16058.1): glycine/serine hydroxymethyltransferase
- amiT (AEF16059.1): non-ribosomal peptide synthetase. predicted role: biosynthetic; domain order AMP-binding - PCP
- amiU (AEF16060.1): dTDP glucose 4,6-dehydratase. predicted role: biosynthetic, additional; domain order NAD_binding_4
- AEF16061.1: GCN5-like N-acetyltransferase. predicted role: biosynthetic, additional

References: PMID 22267658, PMID 22587000, PMID 23919735